A compound

Properties:
- Formula: C42H64O14
- Exact mass: 792.4296
- Mol weight: 792.95

Classification:
- Lipids > PR  Prenol lipids > PR01 Isoprenoids > PR0106 C30 isoprenoids (triterpenes) > PR010615 Oleanane triterpenoids
- Phytochemical compounds > Terpenoids > Triterpenoids (C30) > Others

Name of this compound: Gypsogenin 3-O-rhamnosylglucuronide
KEGG compound C08952

Cross-references:
- CAS: 110064-53-4
- PubChem: 11144
- ChEBI: 46707
- LIPIDMAPS: LMPR0106150006
- KNApSAcK: C00003526
- J-GLOBAL: J2.767.482H
